sn-glycerol 3-phosphocholine + an acyl-CoA = a 1-acyl-sn-glycero-3-phosphocholine + CoA
Rhea reaction RHEA:58476

Participants:
- sn-glycerol 3-phosphocholine [choline alfoscerate]: CHEBI:16870; formula C8H20NO6P, charge 0; SMILES C[N+](C)(C)CCOP(=O)([O-])OC[C@H](O)CO
- an acyl-CoA [acyl-CoA(4−)]: CHEBI:58342; formula C22H31N7O17P3SR, charge -4; SMILES [1*]C(=O)SCCNC(=O)CCNC(=O)[C@H](O)C(C)(C)COP(=O)([O-])OP(=O)([O-])OC[C@H]1O[C@@H](n2cnc3c(N)ncnc32)[C@H](O)[C@@H]1OP(=O)([O-])[O-]
- a 1-acyl-sn-glycero-3-phosphocholine [1-O-acyl-sn-glycero-3-phosphocholine]: CHEBI:58168; formula C9H19NO7PR, charge 0; SMILES [1*]C(=O)OC[C@@H](O)COP(=O)([O-])OCC[N+](C)(C)C
- CoA [coenzyme A(4−)]: CHEBI:57287; formula C21H32N7O16P3S, charge -4; SMILES CC(C)(COP(=O)([O-])OP(=O)([O-])OC[C@H]1O[C@@H](n2cnc3c(N)ncnc32)[C@H](O)[C@@H]1OP(=O)([O-])[O-])[C@@H](O)C(=O)NCCC(=O)NCCS
Reaction SMILES (left to right): C[N+](C)(C)CCOP(=O)([O-])OC[C@H](O)CO.[1*]C(=O)SCCNC(=O)CCNC(=O)[C@H](O)C(C)(C)COP(=O)([O-])OP(=O)([O-])OC[C@H]1O[C@@H](N2C=NC3=C2N=CN=C3N)[C@H](O)[C@@H]1OP(=O)([O-])[O-]>>[1*]C(=O)OC[C@@H](O)COP(=O)([O-])OCC[N+](C)(C)C.CC(C)(COP(=O)([O-])OP(=O)([O-])OC[C@H]1O[C@@H](N2C=NC3=C2N=CN=C3N)[C@H](O)[C@@H]1OP(=O)([O-])[O-])[C@@H](O)C(=O)NCCC(=O)NCCS
Status: approved, chemically balanced.
Gene Ontology function: GO:0106158 glycero-3-phosphocholine acyltransferase activity
Cross-references: MetaCyc RXN-15380
Specific form of: sn-glycerol 3-phosphocholine + an acyl-CoA = a monoacyl-sn-glycero-3-phosphocholine + CoA (RHEA:58460)

Enzymes curated in Swiss-Prot (4 proteins, 4 organisms):
- Arabidopsis thaliana (Mouse-ear cress): GPC1, Glycerophosphocholine acyltransferase 1 (Q9FJB4; physiological direction left-to-right; experimental; PMID:27758859)
- Brassica napus (Rape): GPC1, Glycerophosphocholine acyltransferase 1 (A0A078H868; experimental; PMID:27758859)
- Saccharomyces cerevisiae (strain ATCC 204508 / S288c) (Baker's yeast): GPC1, Glycerophosphocholine acyltransferase 1 (P48236; experimental; PMID:18430972, PMID:27758859)
- Schizosaccharomyces pombe (strain 972 / ATCC 24843) (Fission yeast): gpc1, Glycerophosphocholine acyltransferase 1 (O94673; by similarity)

Literature: PMID:24329598
